Drug: Mebhydrolin (INN)
KEGG drug D08161
Also called: Bexidal (TN)

Properties
* Formula: C19H20N2
* Exact mass: 276.1626
* Mol weight: 276.3755

Efficacy
* Antiallergic, H1 receptor antagonist

Targets
* HRH1

Pathways of the targets
* Neuroactive ligand-receptor interaction (hsa04080)
* Inflammatory mediator regulation of TRP channels (hsa04750)

Interactions
* Drug interaction

Class
* Anti-allergic agent
* DG01557  Histamine receptor antagonist
* DG01482  Histamine receptor H1 antagonist

Classification
* Anatomical Therapeutic Chemical (ATC) classification > R RESPIRATORY SYSTEM > R06 ANTIHISTAMINES FOR SYSTEMIC USE > R06A ANTIHISTAMINES FOR SYSTEMIC USE > R06AX Other antihistamines for systemic use > R06AX15 Mebhydrolin
* Risk category of Japanese OTC drugs > Second-class OTC drugs > Inorganic and organic chemicals > Mebhydrolin
* Drug groups > Anti-allergic agent > DG01557  Histamine receptor antagonist > DG01482  Histamine receptor H1 antagonist > DG01113  Mebhydrolin
* Target-based classification of drugs > G Protein-coupled receptors > Rhodopsin family > Histamine > HRH1

Comment
* ATC code: R06AX15
* Chemical structure group: DG01113

Cross-references
* CAS: 524-81-2
* PubChem: 96024851
* LigandBox: D08161
* NIKKAJI: J6.642G
